MS4A6E (Homo sapiens): relations recorded in Comparative Toxicogenomics Database
Pathway Commons computed the links between genes from records about chemicals. Many just mean that two genes share a chemical or a treatment in the cited papers.

MS4A6E is affected by CGP 52608 [PMID 28238834]; aflatoxin B1 [PMID 27153756]; benzo[a]pyrene [PMID 27901495]; hydroquinone O-beta-D-glucopyranoside [PMID 17103032].
MS4A6E is in a complex with RORA.